Curated chemical-gene interactions, Comparative Toxicogenomics Database
Organism: Microtus ochrogaster

The compound results in increased expression of protein:
- TNF (PMID 21906657)

Compound: Mercuric Chloride (MeSH D008627)
